YNL234W (SGD:S000005178)
Organism: Saccharomyces cerevisiae S288C
Type: Gene Ontology causal activity model

Annotated activities:
- YNL234W has heme binding [direct assay: PMID 9988749]
- YNL234W has no recorded biological process [no data found: GO_REF:0000015]
Other statements:
- YNL234W (located in cytoplasm) [high throughput direct assay: PMID 14562095]
- YNL234W (located in fungal-type vacuole membrane) [high throughput direct assay: PMID 26928762]